Caption: (A) Proposed metabolic pathway of secoiridoid glucosides in Centaurium erythraea. Unknown enzymes of the biosynthetic pathway are marked with the question mark. GPPS, geranyl diphosphate synthase; GES, geraniol synthase; G8O, geraniol-8-oxidase; 8HGO, 8-hydrohygeraniol oxidoreductase; IS, iridoid synthase; IO, iridoid oxidase; 7DLGT, 7-deoxyloganetic acid glucosyltransferase; 7DLH, 7-deoxyloganic acid hydrolase; LAMT, loganic acid O-methyltransferase; SLS, secologanin synthase; BGlu, beta glucosidase. (B) Major secoiridoid glucosides of C. erythraea, secologanin, sweroside, swertiamarin, and gentiopicrin. (C) Aglycones of sweroside (naucledal and epinaucledal), swertiamarin and gentiopicrin (gentiopicral and erythrocentaurin).
Paper: Functional Characterization of Genes Coding for Novel β-D-Glucosidases Involved in the Initial Step of Secoiridoid Glucosides Catabolism in Centaurium erythraea Rafn. Jelena Božunović, et al. Front Plant Sci. 2022;13:914138. PMC9260424, F1
Pathway figure: Functional Characterization of Genes Coding for Novel Beta-D-Glucosidases Involved in the Initial Step of Secoiridoid Glucosides Catabolism in Centaurium erythraea Rafn
